# Acaa1b, acetyl-Coenzyme A acyltransferase 1B (Mus musculus)

Lipid-related gene in the LIPID MAPS Proteome Database (LMP001150). Gene ID 235674. UniProt Q3UKM0.

Synonyms: -
Map Location: 9 F3 9
Similarity: Belongs to the thiolase family.
GO function: transferase activity, transferring acyl groups other than amino-acyl groups (IEA)
GO component: mitochondrion (IDA)
Domains: Thiolase; Thiolase, active site; Thiolase, acyl-enzyme intermediate active site; Thiolase, conserved site; Thiolase, C-terminal; Thiolase-like; Thiolase-like, subgroup; Thiolase, N-terminal